Reaction: AH2 + 2-oxoglutarate = A + (S)-2-hydroxyglutarate
Not balanced or not checked.
Compounds:
- AH2 (MNXM1105763; chebi:17499), H4*, charge 0, SMILES [H][*]([H])([H])[H]
- 2-oxoglutarate (MNXM1368744; chebi:16810), C5H4O5, charge -2, SMILES O=C([O-])CCC(=O)C(=O)[O-]
- A (MNXM35; chebi:13193), H4*, charge 0, SMILES [H][*]([H])([H])[H]
- (S)-2-hydroxyglutarate (MNXM733231; chebi:16782), C5H6O5, charge -2, SMILES O=C([O-])CC[C@H](O)C(=O)[O-]

The same reaction in each source database:
- Rhea: (S)-2-hydroxyglutarate + A = 2-oxoglutarate + AH2

Names: L-2-hydroxyglutarate dehydrogenase
EC numbers: 1.1.99.2 (L-2-hydroxyglutarate dehydrogenase)
Source identifiers: Rhea 21252
MetaNetX MNXR189440
